Pathway figure: A review on biological and chemical diversity in Berberis (Berberidaceae)
Paper: A review on biological and chemical diversity in Berberis (Berberidaceae). Sharad Srivastava, et al. EXCLI J. 2015;14:247-267. PMC4614447, F3

Caption: . Biosynthetic pathway of Berberine and allied alkaloids.
